EC 3.5.1.14: N-acyl-aliphatic-L-amino acid amidohydrolase (BRENDA) (part 2 of 5)
Reaction: an N-acetyl-L-cysteine-S-conjugate + H2O = an L-cysteine-S-conjugate + acetate

Palm, G.J.; Roehm, K.H. Aminoacylase I from porcine kidney: Identification and characterization of two major protein domains (1995), J. Protein Chem., 14, 233-240.
Organisms: Homo sapiens, Sus scrofa
Protein: human [Homo sapiens]
Natural substrates and products: N-acetyl-L-methionine -> L-methionine + acetate [Homo sapiens, Sus scrofa]
Substrates and products: N-acetyl-DL-methionine + H2O -> DL-methionine + acetate [Homo sapiens, Sus scrofa]
Names used: hog kidney aminoacylase I [Sus scrofa]

Yang, Y.; Wang, H.R.; Zhou, H.M. Kinetics of inhibition of aminoacylase activity by dithiothreitol or 2-mercaptoethanol (1996), Int. J. Pept. Protein Res., 48, 532-538.
Organisms: Sus scrofa
Natural substrates and products: N-acetyl-L-methionine -> L-methionine + acetate
Substrates and products: N-acetyl-DL-methionine + H2O -> DL-methionine + acetate
Metals and ions: Zn2+
Inhibitors (-): beta-mercaptoethanol; dithiothreitol

Giardina, T.; Biagini, A.; Dalle Ore, F.; Ferre, E.; Reynier, M.; Puigserver, A. The hog intestinal mucosa acylase I: Subcellular localization, isolation, kinetic studies and biological function (1997), Biochimie, 79, 265-273.
Organisms: Bos taurus, Sus scrofa
Protein: cow [Bos taurus]
Natural substrates and products: N-acetyl-L-methionine -> L-methionine + acetate [Sus scrofa, Bos taurus]
Substrates and products: furylacryloyl-L-methionine + H2O -> ? [Sus scrofa]; N-acetyl-DL-methionine + H2O -> DL-methionine + acetate [Sus scrofa, Bos taurus]
Metals and ions: Co2+ [Sus scrofa]; Zn2+ [Sus scrofa, Bos taurus]
Inhibitors (-): 1,10-phenanthroline [Sus scrofa]; beta-mercaptoethanol (competitive, slow reversible inhibition) [Bos taurus]; beta-mercaptoethanol [Sus scrofa]; diethyldicarbonate [Sus scrofa]
KM: 0.22 mM for furylacryloyl-L-methionine [Sus scrofa]
Localisation: cytosol [Sus scrofa]
Source tissue: intestinal mucosa [Sus scrofa]; liver [Bos taurus]
Subunits: dimer [Sus scrofa, Bos taurus]
Molecular weight: 90000 Da (gel filtration) [Sus scrofa]
pH optimum: 8 [Sus scrofa]
Temperature optimum: 40 °C [Sus scrofa]
pH stability: 7-8.5 (gradually inactivated below pH 7 or above pH 8.5, all activity lost below pH 4 and above pH 10) [Sus scrofa]
Thermal stability: 50-65 °C (retains 80% initial activity up to 50°C, becomes rapidly inactive above 65°C) [Sus scrofa]
Stability: relatively stable, urea causes marked activation of the immobilized enzyme, immobilized enzyme resistant against denaturation by guanidinium hydrochloride [Sus scrofa]
Storage: 4°C for at least 2 weeks with little loss of activity [Sus scrofa]
Names used: hog intestinal acylase I [Sus scrofa]; hog kidney aminoacylase I [Sus scrofa]; intestine acylase I [Sus scrofa]; pig kidney aminoacylase [Sus scrofa]

Uttamsingh, V.; Keller, D.A.; Anders, M.W. Acylase I-catalyzed deacetylatin of N-acetyl-L-cysteine and S-alkyl-N-acetyl-L-cysteines (1998), Chem. Res. Toxicol., 11, 801-809.
Organisms: Homo sapiens, Sus scrofa, Rattus norvegicus
Protein: rat, male Sprague-Dawley [Rattus norvegicus]
Natural substrates and products: N-acetyl-L-methionine -> L-methionine + acetate [Homo sapiens, Rattus norvegicus, Sus scrofa]
Substrates and products: N-acetyl-DL-methionine + H2O -> DL-methionine + acetate [Homo sapiens, Rattus norvegicus, Sus scrofa]; N-acetyl-L-2-aminopentanoate + H2O -> acetate + L-2-aminopentanoate [Rattus norvegicus]; N-acetyl-L-cysteine + H2O -> acetate + L-cysteine [Rattus norvegicus]; N-acetylseleno-L-methionine + H2O -> acetate + L-selenomethionine [Rattus norvegicus]; O-methyl-N-acetyl-DL-serine + H2O -> acetate + O-methyl-DL-serine [Rattus norvegicus]; S-(1,1,2,2-tetrafluoroethyl)-N-acetyl-L-cysteine + H2O -> acetate + S-(-1,1,2,2-terafluoroethyl)-L-cysteine [Rattus norvegicus]; S-(2-bromo-1,1,2-trifluoroethyl)-N-acetyl-L-cysteine + H2O -> acetate + S-(2-bromo-1,1,2-trifluoroethyl)-L-cysteine [Rattus norvegicus]; S-(2-chloro-1,1,2-trifluoroethyl)-N-acetyl-L-cysteine + H2O -> acetate + S-(2-chloro-1,1,2-trifluoroethyl)-L-cysteine [Rattus norvegicus]; S-ethyl-N-acetyl-L-cysteine + H2O -> acetate + S-ethyl-L-cysteine [Rattus norvegicus]; S-isobutyl-N-acetyl-L-cysteine + H2O -> ? [Rattus norvegicus]; S-isopropyl-N-acetyl-L-cysteine + H2O -> acetate + S-isopropyl-L-cysteine [Rattus norvegicus]; S-methyl-N-acetyl-L-cysteine + H2O -> acetate + S-methyl-L-cysteine [Rattus norvegicus]; S-n-butyl-N-acetyl-L-cysteine + H2O -> acetate + S-n-butyl-L-cysteine [Rattus norvegicus]; S-n-propyl-N-acetyl-L-cysteine + H2O -> acetate + S-n-propyl-L-cysteine [Rattus norvegicus]
Metals and ions: Co2+ [Sus scrofa]
Inhibitors (-): N-acetyl-L-2-aminohexanoic acid [Rattus norvegicus]; n-butylmalonic acid [Rattus norvegicus]
KM: 0.8 mM for S-n-propyl-N-acetyl-L-cysteine [Rattus norvegicus]; 2.1 mM for N-acetyl-L-methionine [Rattus norvegicus]; 2.1 mM for S-methyl-N-acetyl-L-cysteine [Rattus norvegicus]; 3.4 mM for S-ethyl-N-acetyl-L-cysteine [Rattus norvegicus]; 3.7 mM for S-n-butyl-N-acetyl-L-cysteine [Rattus norvegicus]; 4 mM for N-acetylseleno-L-methionine [Rattus norvegicus]; 4.4 mM for N-acetyl-L-cysteine [Rattus norvegicus]
Localisation: cytosol [Rattus norvegicus, Sus scrofa]
Source tissue: endothelium [Homo sapiens]; intestinal mucosa [Rattus norvegicus, Sus scrofa]; kidney [Rattus norvegicus, Sus scrofa]; liver [Homo sapiens, Rattus norvegicus]; lung [Rattus norvegicus]
Subunits: dimer (2 * 43000, SDS-PAGE) [Rattus norvegicus, Sus scrofa]
Molecular weight: 43000 Da (2 * 43000, SDS-PAGE) [Rattus norvegicus, Sus scrofa]
pH optimum: 8 [Sus scrofa]
Application: medicine (N-acetyl-L-cysteine used for drugs against lung disorders and HIV infections, test of potential antitumor agents) [Rattus norvegicus]

Wakayama, M.; Shiiba, E.; Sakai, K.; Moriguchi, M. Purification and characterization of L-aminoacylase from Pseudomonas maltophila B1 (1998), J. Ferment. Bioeng., 85, 278-282.
Organisms: Aspergillus oryzae, Bacillus sp. (in: Bacteria), Sus scrofa, Stenotrophomonas maltophilia
Protein: gram-negative, motile, nonsporeforming rod-shaped bacterium, B1 [Stenotrophomonas maltophilia]
Natural substrates and products: N-acetyl-L-methionine -> L-methionine + acetate [Sus scrofa, Bacillus sp. (in: Bacteria), Aspergillus oryzae, Stenotrophomonas maltophilia]
Substrates and products: N-acetyl-DL-aspartate + H2O -> acetate + DL-aspartate [Bacillus sp. (in: Bacteria), Stenotrophomonas maltophilia]; N-acetyl-DL-methionine + H2O -> DL-methionine + acetate [Sus scrofa, Bacillus sp. (in: Bacteria), Aspergillus oryzae, Stenotrophomonas maltophilia]; N-acetyl-DL-serine + H2O -> acetate + DL-serine [Stenotrophomonas maltophilia]; N-acetyl-glycine + H2O -> acetate + glycine [Bacillus sp. (in: Bacteria), Aspergillus oryzae, Stenotrophomonas maltophilia]; N-acetyl-L-alanine + H2O -> L-alanine + acetate [Sus scrofa, Bacillus sp. (in: Bacteria), Aspergillus oryzae, Stenotrophomonas maltophilia]; N-acetyl-L-glutamine + H2O -> L-glutamine + acetate [Sus scrofa, Bacillus sp. (in: Bacteria), Aspergillus oryzae, Stenotrophomonas maltophilia]; N-acetyl-L-leucine + H2O -> acetate + L-leucine [Sus scrofa, Bacillus sp. (in: Bacteria), Stenotrophomonas maltophilia]; N-acetyl-L-phenylalanine + H2O -> L-phenylalanine + acetate [Sus scrofa, Bacillus sp. (in: Bacteria), Stenotrophomonas maltophilia]; N-acetyl-L-valine + H2O -> L-valine + acetate [Sus scrofa, Bacillus sp. (in: Bacteria), Stenotrophomonas maltophilia]; N-chloroacetyl-DL-phenylalanine + H2O -> chloroacetate + phenylalanine [Sus scrofa, Bacillus sp. (in: Bacteria), Aspergillus oryzae, Stenotrophomonas maltophilia]; N-chloroacetyl-DL-valine + H2O -> chloroacetate + DL-valine [Sus scrofa, Bacillus sp. (in: Bacteria), Stenotrophomonas maltophilia]; N-formyl-L-methionine + H2O -> formate + L-methionine [Stenotrophomonas maltophilia]
Metals and ions: Ca2+ [Stenotrophomonas maltophilia]; Co2+ (enzyme strongly activated by Co2+ ions) [Sus scrofa, Bacillus sp. (in: Bacteria), Aspergillus oryzae, Stenotrophomonas maltophilia]; Zn2+ (enzyme contains Zn as prosthetic metal) [Sus scrofa, Bacillus sp. (in: Bacteria), Aspergillus oryzae, Stenotrophomonas maltophilia]
Inhibitors (-): 1,10-phenanthroline [Stenotrophomonas maltophilia, Sus scrofa]; 2,3-Butanedione [Stenotrophomonas maltophilia]; diethylpyrocarbonate [Stenotrophomonas maltophilia]; DL-lactate [Aspergillus oryzae, Stenotrophomonas maltophilia, Sus scrofa]; glyoxylate [Stenotrophomonas maltophilia]; phenylboronic acid [Stenotrophomonas maltophilia]; Phenylglyoxal [Stenotrophomonas maltophilia]
KM: 2.32 mM for N-acetyl-L-alanine [Stenotrophomonas maltophilia]; 12.7 mM for N-acetyl-DL-aspartate [Stenotrophomonas maltophilia]
Subunits: dimer [Aspergillus oryzae]; dimer (2 * 45000, denaturated intestinal mucosa enzyme, SDS-PAGE) [Sus scrofa]; dimer (2 * 50000, native enzyme SDS-PAGE) [Stenotrophomonas maltophilia]
Molecular weight: 45000 Da (2 * 45000, denaturated intestinal mucosa enzyme, SDS-PAGE) [Sus scrofa]; 50000 Da (2 * 50000, native enzyme SDS-PAGE) [Stenotrophomonas maltophilia]; 108000 Da (gel filtration, native enzyme) [Stenotrophomonas maltophilia]
pH optimum: 8 [Sus scrofa, Stenotrophomonas maltophilia]
pH range: 6-10 [Stenotrophomonas maltophilia]
Temperature optimum: 55 °C [Stenotrophomonas maltophilia]
pH stability: 5-8 (stable in wide pH-range, 5-8 at 30°C and 7-7.5 at 55°C) [Stenotrophomonas maltophilia]
Application: synthesis [Sus scrofa, Aspergillus oryzae]; synthesis (thermostable enzyme useful for industrial production, optical resolution of DL-amino acids on an industrial scale, utilization in industrial production of stereoisomers from racemates) [Bacillus sp. (in: Bacteria), Stenotrophomonas maltophilia]

Wang, H.J.; Bai, J.H.; Liu, D.S.; Zhang, T.; Zhou, H.M. Preparation and properties of immobilized pig kidney aminoacylase and optical resolution of N-acyl-DL-alanine (1999), Appl. Biochem. Biotechnol., 76, 183-191.
Organisms: Aspergillus oryzae, Sus scrofa
Natural substrates and products: N-acetyl-L-methionine -> L-methionine + acetate [Sus scrofa, Aspergillus oryzae]
Substrates and products: N-acetyl-DL-methionine + H2O -> DL-methionine + acetate [Sus scrofa, Aspergillus oryzae]; N-acetyl-L-alanine + H2O -> L-alanine + acetate [Sus scrofa, Aspergillus oryzae]
Metals and ions: Co2+ [Aspergillus oryzae]; Co2+ (activates free and immobilized enzyme) [Sus scrofa]
Source tissue: kidney [Sus scrofa]
pH optimum: 7.5 (immobilized enzyme) [Sus scrofa]; 8 [Sus scrofa]
Temperature optimum: 65 °C (immobilized enzyme) [Sus scrofa]
Thermal stability: 70 °C (immobilized enzyme more thermally stable, preserved during prolonged incubation at 70°C, soluble enzyme completely inactivated in 10 min under same conditions) [Sus scrofa]
Storage: 4°C, immobilized enzyme stable for more than 2 months without significant loss of activity [Sus scrofa]
Application: synthesis [Sus scrofa, Aspergillus oryzae]

Tamura, T.; Oki, Y.; Yoshida, A.; Kuriyama, T.; Kawakami, H.; Inoue, H.; Inagaki, K.; Tanaka, H. Noncompetitive, reversible inhibition of aminoacylase-1 by a series of L-alpha-hydroxyl and L-alpha-fluoro fatty acids: Ligand specificity of Aspergillus oryzae and porcine kindney enzymes (2000), Arch. Biochem. Biophys., 379, 261-266.
Organisms: Aspergillus oryzae, Sus scrofa
Natural substrates and products: N-acetyl-L-methionine -> L-methionine + acetate [Sus scrofa, Aspergillus oryzae]
Substrates and products: N-acetyl-DL-methionine + H2O -> DL-methionine + acetate [Sus scrofa, Aspergillus oryzae]
Inhibitors (-): 1,10-phenanthroline [Sus scrofa]; DL-lactate [Aspergillus oryzae, Sus scrofa]; L-alpha-fluoro-beta-phenyl-propionate [Sus scrofa]; L-beta-Phenyllactate [Aspergillus oryzae, Sus scrofa]
Subunits: dimer [Sus scrofa, Aspergillus oryzae]
pH optimum: 8 [Sus scrofa]
Names used: fungus aminoacylase-1 [Aspergillus oryzae]; porcine kidney aminoacylase [Sus scrofa]

Liaw, S.H.; Chen, S.J.; Ko, T.P.; Hsu, C.S.; Chen, C.J.; Wang, A.H.; Tsai, Y.C. Crystal structure of D-aminoacylase from Alcaligenes faecalis DA1. A novel subset of amidohydrolases and insights into the enzyme mechanism (2003), J. Biol. Chem., 278, 4957-4962.
Organisms: Alcaligenes faecalis
Crystal structure: 1.5 A resolution

Hsu, C.S.; Chen, S.J.; Tsai, Y.C.; Lin, T.W.; Liaw, S.H.; Wang, A.H. Crystallization and preliminary crystallographic analysis of a D-aminoacylase from Alcaligenes faecalis DA1 (2002), Acta Crystallogr. Sect. D, 58, 1482-1483.
Organisms: Alcaligenes faecalis
Crystal structure: hanging drops at pH 5.6 by the vapour-diffusion method using 30% polyethyleneglycol as precipitant
Purification: using either Ni-NTA (Qiagen), Fractogel HW-50S and HiTrap Q (Pharmacia Biotech) columns or an NiNTA (Quiagen) column only

German, A.B.; Neklyudov, A.D. Isolation and characterization of immobilized aminoacylase from Streptoverticillium olivoreticuli (2001), Appl. Biochem. Microbiol., 37, 55-58.
Organisms: Streptomyces olivoreticuli
Specific activity: maximum specific activity 22.25-27.75 U/ml at 40ºC and pH 7
pH optimum: 7
Thermal stability: 40 °C (most stable at this temperature)

Leuchtenberger, W.; Huthmacher, K.; Drauz, K. Biotechnological production of amino acids and derivatives: current status and prospects (2005), Appl. Microbiol. Biotechnol., 69, 1-8.
Organisms: Aspergillus oryzae
Substrates and products: N-acetyl-DL-methionine + H2O -> N-acetyl-D-methionine + L-methionine + acetic acid
pH optimum: 7
Temperature optimum: 37 °C
Application: synthesis (production of L-amino acids, which are used for parental nutrition, feed and food additives, cosmetics, pesticides, and as intermediates for pharmaceuticals as well as chiral synthons for organic synthesis)

Curley, P.; van der Does, C.; Driessen, A.J.; Kok, J.; van Sinderen, D. Purification and characterisation of a lactococcal aminoacylase (2003), Arch. Microbiol., 179, 402-408.
Organisms: Lactococcus lactis, Lactococcus lactis MG1363
Substrates and products: N-acyl-D-alanine is not substrate [Lactococcus lactis, Lactococcus lactis MG1363]; N-alpha-acetyl-L-alanine + H2O -> acetate + L-alanine [Lactococcus lactis, Lactococcus lactis MG1363]; N-alpha-acetyl-L-aspartate + H2O -> acetate + L-aspartate [Lactococcus lactis, Lactococcus lactis MG1363]; N-alpha-acetyl-L-cysteine + H2O -> acetate + L-cysteine [Lactococcus lactis, Lactococcus lactis MG1363]; N-alpha-acetyl-L-glutamate + H2O -> acetate + L-glutamate [Lactococcus lactis, Lactococcus lactis MG1363]; N-alpha-acetyl-L-isoleucine + H2O -> acetate + L-isoleucine [Lactococcus lactis]; N-alpha-acetyl-L-leucine + H2O -> acetate + L-leucine [Lactococcus lactis]; N-alpha-acetyl-L-lysine + H2O -> acetate + L-lysine [Lactococcus lactis]; N-alpha-acetyl-L-methionine + H2O -> acetate + L-methionine [Lactococcus lactis]; N-alpha-acetyl-L-phenylalanine + H2O -> acetate + L-phenylalanine [Lactococcus lactis]; N-alpha-acetyl-L-proline + H2O -> acetate + L-proline [Lactococcus lactis]; N-alpha-acetyl-L-serine + H2O -> acetate + L-serine [Lactococcus lactis]; N-alpha-acetyl-L-threonine + H2O -> acetate + L-threonine [Lactococcus lactis]; N-alpha-acetyl-L-tryptophan + H2O -> acetate + L-tryptophan [Lactococcus lactis]; N-alpha-acetyl-L-tyrosine + H2O -> acetate + L-tyrosine [Lactococcus lactis]; N-alpha-acetyl-L-valine + H2O -> acetate + L-valine [Lactococcus lactis]; N-alpha-benzoyl-L-phenylalanine + H2O -> benzoate + L-phenylalanine [Lactococcus lactis]; N-alpha-chloroacetyl-L-phenylalanine + H2O -> chloroacetate + L-phenylalanine [Lactococcus lactis]
Metals and ions: Co2+ (required, activity can be increased significantly by the addition of Co2+) [Lactococcus lactis]; Mn2+ (activity can be increased by the addition of Mn2+) [Lactococcus lactis]; Zn2+ (required) [Lactococcus lactis]
Inhibitors (-): Cd2+ (50% inhibition at 1 mM) [Lactococcus lactis]
KM: 1.2 mM for N-alpha-acetyl-L-alanine (pH 7.0, 30°C) [Lactococcus lactis]; 1.4 mM for N-alpha-chloroacetyl-L-phenylalanine (pH 7.0, 30°C) [Lactococcus lactis]; 1.7 mM for N-alpha-acetyl-L-phenylalanine (pH 7.0, 30°C) [Lactococcus lactis]; 1.9 mM for N-alpha-acetyl-L-tyrosine (pH 7.0, 30°C) [Lactococcus lactis]; 2.3 mM for N-alpha-acetyl-L-leucine (pH 7.0, 30°C) [Lactococcus lactis]; 2.4 mM for N-alpha-acetyl-L-tryptophan (pH 7.0, 30°C) [Lactococcus lactis]; 2.5 mM for N-alpha-acetyl-L-valine (pH 7.0, 30°C) [Lactococcus lactis]; 2.7 mM for N-alpha-acetyl-L-phenylalanine (pH 7.0, 30°C) [Lactococcus lactis]; 3.1 mM for N-alpha-acetyl-L-isoleucine (pH 7.0, 30°C) [Lactococcus lactis]; 4 mM for N-alpha-acetyl-L-threonine (pH 7.0, 30°C) [Lactococcus lactis]; 4.2 mM for N-alpha-acetyl-L-serine (pH 7.0, 30°C) [Lactococcus lactis]; 5 mM for N-alpha-acetyl-L-proline (pH 7.0, 30°C) [Lactococcus lactis]; 5 mM for N-alpha-acetyl-L-aspartate (pH 7.0, 30°C) [Lactococcus lactis]; 5.9 mM for N-acetyl-L-glutamic acid (pH 7.0, 30°C) [Lactococcus lactis]; 6.7 mM for N-alpha-acetyl-L-lysine (pH 7.0, 30°C) [Lactococcus lactis]; 7.7 mM for N-alpha-acetyl-L-methionine (pH 7.0, 30°C) [Lactococcus lactis]; 9.1 mM for N-alpha-acetyl-L-cysteine (pH 7.0, 30°C) [Lactococcus lactis]
Subunits: dimer (2 * 42000, SDS-PAGE) [Lactococcus lactis]; dimer (2 * 44147, deduced from nucleotide sequence) [Lactococcus lactis]
Molecular weight: 42000 Da (2 * 42000, SDS-PAGE) [Lactococcus lactis]; 44147 Da (2 * 44147, deduced from nucleotide sequence) [Lactococcus lactis]
pH optimum: 7 [Lactococcus lactis]
Temperature optimum: 30 °C [Lactococcus lactis]
Cloning: expressed in Escherichia coli [Lactococcus lactis]

D'Ambrosio, C.; Talamo, F.; Vitale, R.M.; Amodeo, P.; Tell, G.; Ferrara, L.; Scaloni, A. Probing the dimeric structure of porcine aminoacylase 1 by mass spectrometric and modeling procedures (2003), Biochemistry, 42, 4430-4443.
Organisms: Sus scrofa
Protein: ACY1 (P37111)
Subunits: dimer (2 * 45216, gel filtration and calculated from DNA sequence); dimer (2 * 45260, gel filtration and ESI-MS following a desalting step on a RP-HPLC column)
Molecular weight: 45216 Da (2 * 45216, gel filtration and calculated from DNA sequence); 45260 Da (2 * 45260, gel filtration and ESI-MS following a desalting step on a RP-HPLC column); 90000 Da (gel filtration chromatography)

Durand, A.; Giardina, T.; Villard, C.; Roussel, A.; Puigserver, A.; Perrier, J. Rat kidney acylase I: further characterization and mutation studies on the involvement of Glu 147 in the catalytic process (2003), Biochimie, 85, 953-962.
Organisms: Rattus norvegicus
Protein: rat
Substrates and products: acetyl-L-methionine + H2O -> acetate + L-methionine
Specific activity: 1.4 µmol/min/mg; 8.33 µmol/min/mg (pH 8.0, 37°C)
Source tissue: kidney
Variants: E147A (completely inactive)
Subunits: monomer (1 * 44000, denaturing and reducing gels); trimer (3 * 44000, gel filtration and SDS-PAGE); trimer (3 * 45847, deduced from deduced aminacid sequence)
Molecular weight: 44000 Da (gel filtration); 45847 Da (3 * 45847, deduced from deduced aminacid sequence); 125000 Da (gel filtration)
Cloning: expressed in Escherichia coli strain BL21(DE3)
Purification: by a method that includes DEAE-Sepharose column, Chelating-Sepharose column, Amicon PM 30 membrane and Sephacryl-S200 column

Natsch, A.; Gfeller, H.; Gygax, P.; Schmid, J.; Acuna, G. A specific bacterial aminoacylase cleaves odorant precursors secreted in the human axilla (2003), J. Biol. Chem., 278, 5718-5727.
Organisms: Corynebacterium striatum, Corynebacterium striatum AX20
Substrates and products: N-(E)-3-methyl-2-hexenoyl-L-glutamine + H2O -> (E)-3-methyl-2-hexenoyl-glutamine + L-glutamine [Corynebacterium striatum, Corynebacterium striatum AX20]; N-3-methyl-3-hydroxy-hexanoyl-L-glutamine + H2O -> 3-methyl-3-hydroxy-hexanoate + L-glutamine [Corynebacterium striatum, Corynebacterium striatum AX20]; N-carbobenzyloxy-L-glutamine + H2O -> ? [Corynebacterium striatum, Corynebacterium striatum AX20]; N-decanoyl-L-glutamine + H2O -> decanoate + L-glutamine [Corynebacterium striatum, Corynebacterium striatum AX20]; N-lauroyl-L-glutamine + H2O -> laurate + L-glutamine [Corynebacterium striatum, Corynebacterium striatum AX20]
KM: 0.05 mM for N2-[(benzyloxy)carbonyl]-L-glutamine (pH 7) [Corynebacterium striatum]; 0.06 mM for N-lauroyl-L-glutamine (pH 7) [Corynebacterium striatum]; 0.08 mM for N-decanoyl-L-glutamine (pH 7) [Corynebacterium striatum]; 0.2 mM for N-(E)-3-methyl-2-hexenoyl-L-glutamine (pH 7) [Corynebacterium striatum]; 0.74 mM for N-3-methyl-3-hydroxy-hexanoyl-L-glutamine (pH 7) [Corynebacterium striatum]
Cloning: expressed in Escherichia coli [Corynebacterium striatum]
Purification: purified by a method that includes DEAE-Sepharose CL-6B anion exchange resin, phenyl-Sepharose hydrophobic interaction resin, Mono Q strong anion exchange column and Mono P weak anion exchange column [Corynebacterium striatum]

Rosenberg, S.H.; Spina, K.P.; Woods, K.W.; Polakowski, J.; Martin, D.L. Studies directed toward the design of orally active renin inhibitors. 1.Somer factors influencing the absorbtion of small peptides (1993), J. Med. Chem., 36, 449-459.
Organisms: Aspergillus niger
Substrates and products: DL-N-acetyl-D,L-3-(4-thiazolyl)alanine + H2O -> L-3-(4-thiazolyl)alanine + D-N-acetyl-D-3-(4-thiazolyl)alanine
pH optimum: 7
Application: synthesis (production of L-3-(4-thiazolyl)alanine and D-N-acetyl-D-3-(4-thiazolyl)alanine, which are used as a component of antihypertensive inhibitors of the enzyme renin)

Honda, G.; Matsuda, A.; Zushi, M.; Yamamoto, S.; Komatsu, K. Heterologous protein production in Acremonium chrysogenum: expression of bacterial cephalosporin C acylase and human thrombomodulin genes (1997), Biosci. Biotechnol. Biochem., 61, 948-955.
Organisms: Pseudomonas sp.
Substrates and products: cephalosporin C + H2O -> 7-aminocephalosporanic acid + ?
Specific activity: 0.0042 µmol/min/mg (transformant 1 with plasmid pSACY2); 0.0045 µmol/min/mg (transformant 2 with plasmid pSACY2); 0.012 µmol/min/mg (transformant 1 with pMACY2); 0.02 µmol/min/mg (transformant 2 with pMACY2); 0.025 µmol/min/mg (transformant 3 with pMACY2)
Subunits: dimer (1 * 26000 + 1 * 57000, SDS-PAGE)
Molecular weight: 26000 Da (SDS-PAGE); 57000 Da (SDS-PAGE)
Cloning: expression in Acremonium chrysogenum IS-5, transformants with pSACY2 or pMACY2

Herga, S.; Brutus, A.; Vitale, R.M.; Miche, H.; Perrier, J.; Puigserver, A.; Scaloni, A.; Giardina, T. Site-directed mutagenesis and molecular modelling studies show the role of Asp82 and cysteines in rat acylase 1, a member of the M20 family (2005), Biochem. Biophys. Res. Commun., 330, 540-546.
Organisms: Rattus norvegicus
Protein: Acy1a (Q6AYS7) (Wistar rats, gene ACY1)
Reaction and mechanism: an N-acyl-aliphatic-L-amino acid + H2O = an aliphatic L-amino acid + a carboxylate (active site structure, molecular modelling to determine Asp82 function in catalysis, Asp82 ensures a proper protonation of the catalytic His residue, overview)
Substrates and products: N-acetyl-L-leucine + H2O -> acetate + L-leucine; N-acetyl-L-methionine + H2O -> acetate + L-methionine
Metals and ions: Zn2+ (metalloenzyme, required for activity)
Source tissue: kidney
Variants: C23A (site-directed mutagenesis, the mutant shows slightly increased activity compared to the wild-type enzyme); C272A (site-directed mutagenesis, the mutant shows slightly increased activity compared to the wild-type enzyme); C294A (site-directed mutagenesis, the mutation causes a conformational change of the 3D-structure, the mutant shows highly reduced activity compared to the wild-type enzyme); C331A (site-directed mutagenesis, the mutant shows slightly reduced activity compared to the wild-type enzyme); C49A (site-directed mutagenesis, the mutant shows increased activity compared to the wild-type enzyme); D82E (site-directed mutagenesis, the mutant shows highly reduced activity and loss of zinc coordination compared to the wild-type enzyme); D82N (site-directed mutagenesis, nearly inactive mutant)
Subunits: x * 45000, SDS-PAGE; structure molecular modelling
Molecular weight: 45000 Da (x * 45000, SDS-PAGE)
pH optimum: 8 (assay at)
Temperature optimum: 37 °C (assay at)
Cloning: expression of GST-tagged wild-type and mutant enzymes in bacteria
Purification: recombinant GST-tagged wild-type and mutant enzymes from bacteria by solubilization with Triton X-100 and 10% sarcosyl, glutathione affinity chromatography, and tag removal by thrombin
Names used: ACY-1A; acylase 1; aminoacylase 1a; the enzyme is a member of the metalloprotein family M20; N-acyl-L-amino-acid amidohydrolase

Kim, S.H.; Yan, Y.B.; Zhou, H.M. Role of osmolytes as chemical chaperones during the refolding of aminoacylase (2006), Biochem. Cell Biol., 84, 30-38.
Organisms: Sus scrofa
Substrates and products: chloroacetyl-L-leucine + H2O -> chloroacetate + L-leucine
Source tissue: kidney
pH optimum: 7.5 (assay at)
Temperature optimum: 25 °C (assay at)
Purification: native enzyme from kidney by acetone precipitation, ion exchange chromatography, and gel filtration
Renaturation: 60fold dilution of guanidinum hydrochloride-denatured enzyme, role of osmolytes, e.g. glycerol, DMSO, sucrose, or proline, as chemical chaperones during the refolding of aminoacylase, off-pathway aggregation occurs, osmolytes inhibits aggregation and recover enzyme activity during refolding, overview

Lindner, H.A.; Alary, A.; Boju, L.I.; Sulea, T.; Menard, R. Roles of dimerization domain residues in binding and catalysis by aminoacylase-1 (2005), Biochemistry, 44, 15645-15651.
Organisms: Homo sapiens
Reaction and mechanism: an N-acyl-aliphatic-L-amino acid + H2O = an aliphatic L-amino acid + a carboxylate (active site structure, catalysis involves residues H206, N263, R276, and D274, the dimerization domain residues play important roles in binding and catalysis, overview)
Substrates and products: Nalpha-acetylmethionine + H2O -> acetate + L-methionine
Metals and ions: Zn2+ (binding site structure, H206 and E146 are involved)
KM: steady-state kinetics of wild-type and mutant enzymes, kinetics of mutants N263D, R276N, and R276Q are not measurable; 0.39 mM for Nalpha-acetylmethionine (pH 7.4, 22°C, recombinant mutant D274A); 0.43 mM for Nalpha-acetylmethionine (pH 7.4, 22°C, recombinant wild-type enzyme); 0.54 mM for Nalpha-acetylmethionine (pH 7.4, 22°C, recombinant mutant H206A); 0.58 mM for Nalpha-acetylmethionine (pH 7.4, 22°C, recombinant mutant H206K); 0.78 mM for Nalpha-acetylmethionine (pH 7.4, 22°C, recombinant mutant N263D); 2.02 mM for Nalpha-acetylmethionine (pH 7.4, 22°C, recombinant mutant H206N); 67.4 mM for Nalpha-acetylmethionine (pH 7.4, 22°C, recombinant mutant R276A)
kcat: kinetics of mutants N263D, R276N, and R276Q are not measurable; 0.006 s-1 for Nalpha-acetylmethionine (pH 7.4, 22°C, recombinant mutant D274A); 0.015 s-1 for Nalpha-acetylmethionine (pH 7.4, 22°C, recombinant mutant H206N); 0.086 s-1 for Nalpha-acetylmethionine (pH 7.4, 22°C, recombinant mutant H206A); 0.149 s-1 for Nalpha-acetylmethionine (pH 7.4, 22°C, recombinant mutant H206K); 0.458 s-1 for Nalpha-acetylmethionine (pH 7.4, 22°C, recombinant mutant N263D); 0.667 s-1 for Nalpha-acetylmethionine (pH 7.4, 22°C, recombinant mutant R276A); 38.3 s-1 for Nalpha-acetylmethionine (pH 7.4, 22°C, recombinant wild-type enzyme)
Variants: D274A (site-directed mutagenesis, the mutant shows 5695fold reduced activity compared to the wild-type enzyme, but the same expression and purification behaviour); H206A (site-directed mutagenesis, dimerization domain mutant, the mutant shows 560fold reduced activity compared to the wild-type enzyme, but the same expression and purification behaviour); H206K (site-directed mutagenesis, dimerization domain mutant, the mutant shows 348fold reduced activity compared to the wild-type enzyme, but the same expression and purification behaviour); H206N (site-directed mutagenesis, dimerization domain mutant, the mutant shows 11837fold reduced activity compared to the wild-type enzyme); N263D (site-directed mutagenesis, dimerization domain mutant, nearly inactive mutant showing the same expression and purification behaviour compared to the wild-type enzyme); N263S (site-directed mutagenesis, dimerization domain mutant, the mutant shows 152fold reduced activity compared to the wild-type enzyme, but the same expression and purification behaviour); R276A (site-directed mutagenesis, dimerization domain mutant, the mutant shows 8995fold reduced activity compared to the wild-type enzyme, but the same expression and purification behaviour); R276N (site-directed mutagenesis, dimerization domain mutant, nearly inactive mutant showing the same expression and purification behaviour compared to the wild-type enzyme); R276Q (site-directed mutagenesis, dimerization domain mutant, nearly inactive mutant showing the same expression and purification behaviour compared to the wild-type enzyme)
Subunits: dimerization domain residues play important roles in binding and catalysis, overview
pH optimum: 7.4 (assay at)
Temperature optimum: 22 °C (assay at room temperature)
Names used: Acy1; aminoacylase-1; the enzyme belongs to the M20 metallopeptidase family

Nguyen, K.T.; Pei, D. Purification and characterization of enzymes involved in the degradation of chemotactic N-formyl peptides (2005), Biochemistry, 44, 8514-8522.
Organisms: Rattus norvegicus
Protein: Sprague-Dawley rats
Natural substrates and products: the enzyme is involved in the degradation of chemotactic N-formyl peptides and plays a protective role in degrading bacterial and mitochondrial N-formylated peptide together with the alpha-N-acylpeptide hydrolase, EC 3.4.19.1
Substrates and products: no activity with N-formylmethionylalanine, N-formylalanylalanine, N-formylmethionylalanylserine, N-acetylmethionylalanylserine, and N-formylmethionylleucylphenylalanine; N-acetylmethionine + H2O -> acetate + L-methionine (preferred substrate); N-formylmethionine + H2O -> formate + L-methionine (substrate synthesis and purification, overview)
Metals and ions: CoCl2 (activates 2-3fold at 0.1 mM); NiCl2 (activates 2-3fold at 0.1 mM); Zn2+ (0.98 Zn2+ per enzyme molecule, tightly bound, involved in cataylsis)
Inhibitors (-): 1,10-phenanthroline (6% inhibition at 10 mM); DTT (85% inhibition at 20 mM); EDTA (10% inhibition at 50 mM); iodoacetamide (90% inhibition at 10 mM); Nepsilon-formyl-Nepsilon-hydroxy-L-lysine (IC50: 1.0 mM)
IC50: 1 mM for Nepsilon-formyl-Nepsilon-hydroxy-L-lysine (IC50: 1.0 mM)
KM: 0.3 mM for N-acetylmethionine (pH 8.0, 22°C); 3.1 mM for N-formylmethionine (pH 8.0, 22°C)
kcat: 2.3 s-1 for N-acetylmethionine (pH 8.0, 22°C); 7.9 s-1 for N-formylmethionine (pH 8.0, 22°C)
Specific activity: 2.2 µmol/min/mg (purified enzyme)
Source tissue: mucosa (intestinal); small intestine (mucosa)
Subunits: monomer (1 * 45000, SDS-PAGE)
Molecular weight: 45000 Da (gel filtration)
pH optimum: 8
Temperature optimum: 22 °C (assay at room temperature)
Purification: native enzyme from intestinal epithelial mucosa, 1833fold to homogeneity, by acid precipitation, two steps of anion exchange chromatography, hydrophobic interaction chromatography, gel filtration and concanavalin A afinity chromatography
Names used: fMDF; N-acylase IA; N-formylmethionine deformylase; Nalpha-acyl-L-amino acid amidohydrolase

Kim, S.H.; Zhang, J.; Jiang, Y.; Zhou, H.M.; Yan, Y.B. Assisting the reactivation of guanidine hydrochloride-denatured aminoacylase by hydroxypropyl cyclodextrins (2006), Biophys. J., 91, 686-693.
Organisms: Sus scrofa
Substrates and products: chloroacetyl-L-leucine + H2O -> chloroacetate + L-leucine
Source tissue: kidney
Temperature optimum: 25 °C (assay at)
Purification: native enzyme from kidney by acetone precipitation, ion exchange chromatography, and gel filtration
Renaturation: assisting the reactivation of guanidine hydrochloride-denatured aminoacylase by hydroxypropyl cyclodextrins in a concentration-dependent manner, most efficiently by hydroxypropyl beta-cyclodextrin, low concentrations of hydroxypropyl alpha-cyclodextrin and high concentrations of hydroxypropyl gamma-cyclodextrin promoted off-pathway aggregation, recovery of secondary and tertiary structures, overview